Reaction: L-homoserine (MNXM353) = D-homoserine (MNXM48532)
Mass and charge balanced.
Compounds:
- L-homoserine (MNXM353; chebi:57476), C4H9NO3, charge 0, SMILES [NH3+][C@@H](CCO)C(=O)[O-]
- D-homoserine (MNXM48532; chebi:143081), C4H9NO3, charge 0, SMILES [NH3+][C@H](CCO)C(=O)[O-]

The same reaction in each source database:
- MetaCyc: L-homoserine <=> D-homoserine
- Rhea: L-homoserine = D-homoserine
- ModelSEED: L-Homoserine = D-homoserine

Names: homoserine racemase
EC numbers: 5.1.1; 5.1.1.-
Source identifiers: MetaCyc RXN0-7285, Rhea 59404, ModelSEED rxn41923
MetaNetX MNXR171309
